Automatic matches of the figure's words to Homo sapiens gene names (unchecked): NCOA4, TF, STEAP3, SLC40A1, ASCL4, LPCAT3, SLC7A11, SLC3A2, GPX4

Caption: The essence of ferroptosis is iron-dependent lipid peroxidation. Fe3+ circulating in the bloodstream is endocytosed as the Fe3+-TF-TFR1 complex. In the cell, Fe3+ is dissociated from TF and is reduced to Fe2+ by STEAP3, and Fe2+ is stored in ferritin. NCOA4 promotes Fe2+ to be released from ferritin and enters the labile iron pool, which participates in multiple cellular processes and the Fenton reaction. The phospholipids containing PUFA chain are generated from PUFAs by ACSL4 and LPCAT3, which are peroxidized through the Fenton reaction to form toxic lipid hydroperoxides. The process of lipid peroxidation is antagonized by the GSH-GPX4 pathway. System xc− transports cystine into the cell, which is reduced to cysteine, the rate-limiting precursor of GSH. GPX4 uses GSH as a cofactor to convert lipid hydroperoxides to nontoxic lipid alcohols, thereby inhibiting ferroptosis. ACSL4, acyl-CoA synthetase long-chain family member 4; Fe3+, ferric iron; Fe2+, ferrous iron; GPX4, glutathione peroxidase 4; GSH, glutathione; LPCAT3, lysophosphatidylcholine acyltransferase 3; NCOA4, nuclear receptor coactivator 4; PLOOH, phospholipid hydroperoxides; PL-PUFA, phospholipid containing polyunsaturated fatty acid chain; PUFA, polyunsaturated fatty acid; SLC40A1, solute carrier family 40 member 1 (also known as ferroportin); STEAP3, six-transmembrane epithelial antigen of prostate 3; TF, transferrin; TFR1, TF receptor 1.
Paper: Ferroptosis at the crossroads of tumor-host interactions, metastasis, and therapy response. Yinan Yao, et al. Am J Physiol Cell Physiol. 2022 Jul 1;323(1):C95-C103. PMC9273267, F1
Pathway figure: Ferroptosis at the crossroads of tumor-host interactions, metastasis, and therapy response
